2-hydroxymuconate tautomerase
Rhea reaction RHEA:33431

Enzyme classification: EC 5.3.2.6, 2-hydroxymuconate tautomerase
Equation: (2Z,4E)-2-hydroxyhexa-2,4-dienedioate = (3E)-2-oxohex-3-enedioate
Participants:
- (2Z,4E)-2-hydroxyhexa-2,4-dienedioate [(2Z,4E)-2-hydroxymuconate(2−)]: CHEBI:28080; formula C6H4O5, charge -2; SMILES O=C([O-])/C=C/C=C(\O)C(=O)[O-]
- (3E)-2-oxohex-3-enedioate: CHEBI:64908; formula C6H4O5, charge -2; SMILES O=C([O-])C/C=C/C(=O)C(=O)[O-]
Reaction SMILES (left to right): O=C([O-])/C=C/C=C(\O)C(=O)[O-]>>O=C([O-])C/C=C/C(=O)C(=O)[O-]
Status: approved, chemically balanced.
Cross-references: MetaCyc RXN-8529

Enzymes curated in Swiss-Prot (9 proteins, 6 organisms):
- Bacillus subtilis (strain 168): ywhB, 2-hydroxymuconate tautomerase (P70994; experimental; PMID:17902707)
- Pseudomonas putida (Arthrobacter siderocapsulatus): xylH, 2-hydroxymuconate tautomerase (Q01468; experimental; PMID:1339435); xylH, 2-hydroxymuconate tautomerase (Q8RQD2); tdnL, 2-hydroxymuconate tautomerase (Q93JW0); nahJ, 2-hydroxymuconate tautomerase (Q9Z431)
- Comamonas testosteroni (Pseudomonas testosteroni): aphI, 2-hydroxymuconate tautomerase (Q9RHM8)
- Pseudomonas fluorescens: nahJ, 2-hydroxymuconate tautomerase (Q8KRR5)
- Pseudomonas sp. (strain CF600): dmpI, 2-hydroxymuconate tautomerase (P49172)
- Stutzerimonas stutzeri (Pseudomonas stutzeri): nahJ, 2-hydroxymuconate tautomerase (Q9ZI54)

Literature: PMID:10493802, PMID:8547259, PMID:8547260, PMID:17902707, PMID:19717587, PMID:22417185, PMID:1339435
